Caption: To permit the dysregulated cell growth in cancer, multiple changes to metabolism occur. These include changes to glycolysis, oxidative phosphorylation, the pentose phosphate pathway, lipid oxidation and synthesis, and amino acid metabolism. Major pathways and enzymes or proteins discussed in this review are shown.
Paper: The Pro-tumorigenic Effects of Metabolic Alterations in Glioblastoma Including Brain Tumor Initiating Cells. Catherine J. Libby, et al. Biochim Biophys Acta Rev Cancer. 2018 Apr;1869(2):175-188. PMC6596418, F1
Pathway figure: Altered Metabolic Pathways in Glioblastoma
